MNXR144054: reaction in the MetaNetX namespace

Reaction: 6alpha-hydroxycastasterone (MNXM1372035) + an oxidized flavin (MNXM729100) + H2O (WATER) = a reduced flavin (MNXM728238) + 6-deoxocastasterone (MNXM735210) + O2 (MNXM735438)
Not balanced or not checked.

The same reaction in each source database:
- MetaCyc RXN-778: 6-deoxocastasterone + dioxygen + a reduced [NADPH-hemoprotein reductase] => 6alpha-hydroxy-6-deoxocastasterone + H2O + an oxidized [NADPH-hemoprotein reductase]
